N-hydroxyphenacetin
organism not stated, Comparative Toxicogenomics Database, MeSH C008068

N-hydroxyphenacetin results in decreased activity of protein:
- AOX1 (PMID 3741414)
